Regulator: CBLC
Type: protein
Organism: Homo sapiens
Identifier: Q9ULV8
Protein name: E3 ubiquitin-protein ligase CBL-C

Targets:
1. CBLC destabilizes EGFR by polyubiquitination. PMID 12226085
2. CBLC down-regulates LRIG1 by ubiquitination. PMID 15282549
3. CBLC destabilizes RET by ubiquitination. PMID 24466333